An enzyme class
Reactions measured:
- Pyruvate + Pyridoxamine <-> L-Alanine + Pyridoxal
- 2-Oxobutyrate + Pyridoxamine <-> Pyridoxal + L-alpha-Aminobutyrate
- Pyruvate + Pyridoxamine phosphate <-> Pyridoxal phosphate + D-Alanine

EC 2.6.1.30, pyridoxamine---pyruvate transaminase (SABIO-RK enzyme)
Other names: pyridoxamine:pyruvate aminotransferase; pyridoxamine-pyruvic transaminase
Class: Transferases > Transferring nitrogenous groups > Transaminases (aminotransferases)